Organism: Vibrio vulnificus CMCP6
Source: RegPrecise 3
Regulator type: Transcription factor
Regulation mode: repressor
Size: 2 genes in 1 operons
Method: comparative genomics reconstruction; positions are relative to the first gene's start codon

Regulated operons:
Operon treB-treC
  Sites: TAATGGGACTGTTCCCATTT at -120 (score 6.7); GAATGGGAATGTTCCCATTA at -65 (score 6.5)
  treB (VV1_0289): PTS system, trehalose-specific IIB component (EC 2.7.1.69) / PTS system, trehalose-specific IIC component (EC 2.7.1.69)
  treC (VV1_0288): Trehalose-6-phosphate hydrolase (EC 3.2.1.93)

Regulon: TreR regulon
Biological process: Trehalose utilization
Effector: Trehalose-6-phosphate
Regulator family: LacI
Regulator locus tag: VV1_0290
Regulog: TreR - Vibrionales
